Cytochrome-cbb-red (cpd18082) in ModelSEED biochemistry

formula C42H42FeN8O8R4S2, charge -2

Formed in:
- Ubiquinol-8 [inside] + Cytochrome-cbb-ox [inside] <=> 2 H+ [outside] + Ubiquinone-8 [inside] + Cytochrome-cbb-red [inside] (rxn14425)
- 2 Cytochrome c2+ + Cytochrome-cbb-ox <=> 2 H+ + 2 Cytochrome c3+ + Cytochrome-cbb-red (rxn60859)
Consumed in:
- 0.5 O2 [inside] + 4 H+ [inside] + Cytochrome-cbb-red [inside] <=> H2O [inside] + 2 H+ [outside] + Cytochrome-cbb-ox [inside] (rxn14426)